Lipolysis and lipophagy pathways of lipid droplets
The regulation, function, and role of lipophagy, a form of selective autophagy, in metabolic disorders. Sheng Zhang, et al. Cell Death Dis. 2022 Feb;13(2):132. PMC8825858, F1

a Chaperone-mediated autophagy degrades the LD coat proteins perilipin 2 and perilipin 3 through the coordinated action of heat-shock cognate 71 kDa protein (HSC70) and receptor lysosome-associated membrane glycoprotein 2A (LAMP2A). b Degradation of the LD coat proteins PLP2 and PLP3 allows lipase- and fat-soluble organelles to enter and undergo lipolysis. c Lipophagy induces engulfment of small cytoplasmic lipid droplets or large cytoplasmic lipid droplets by LC3-II-positive membranes. Lipid droplets are transported to lysosomes and degraded by lysosomal acid lipase (LAL). Rab7 promotes the decomposition of LDs by interacting with its downstream effector RILP. The fatty acids produced are mainly directed to the mitochondria to participate in the β-oxidation pathway.
